6'-dechloromelleolide F biosynthesis

Organisms with evidence: Armillaria gallica, Armillaria mellea
Source: MetaCyc
The source copy stores no step order; order and directions below are inferred from shared metabolites.

Identifier: PWY-7911
Pathway class: Antibiotic Biosynthesis
Expected taxonomic range: Basidiomycota

Reaction steps:
1. (2E,6E)-farnesyl diphosphate => Δ2,4-protoilludene + diphosphate (EC 4.2.3.135; RXN-13761)
   enzyme: Δ6-protoilludene synthase [Armillaria gallica], encoded by PRO1 (ARMGADRAFT_1000221); cofactors: Mg2+
2. Δ2,4-protoilludene => 1,4,5-trihydroxy-Δ2,3-protoilludene (RXN-18830)
   no enzyme is linked to this step in the database
3. acetyl-CoA + 3 malonyl-CoA + 3 H+ + an [acp] domain within a polyketide synthase => orsellinoyl-[pks] + 4 coenzyme A + 3 CO2 + H2O (RXN-18828)
   enzyme: orsellinate synthase/transferase, gene not recorded
   follows step 4
4. orsellinoyl-[pks] + 1,4,5-trihydroxy-Δ2,3-protoilludene => melleolide F + an [acp] domain within a polyketide synthase (RXN-18829)
   enzyme: orsellinate synthase/transferase, gene not recorded
   follows step 2
5. melleolide F + chloride + FADH2 + oxygen => 6'-chloromelleolide F + FAD + 2 H2O (EC 1.14.19.-; RXN-18831)
   enzyme: melleolide F halogenase [Armillaria mellea], encoded by armH1 (G3FLZ7); cofactors: FAD

Genes (2): PRO1, armH1
